MNXR183262: reaction in the MetaNetX namespace

Reaction: GDP (MNXM1103285) + (Man)3(Ser/Thr)1 (MNXM174100) = GDP-alpha-D-mannose (MNXM1104188) + (Man)2(Ser/Thr)1 (MNXM174099)
Not balanced or not checked.
Compounds:
- GDP (MNXM1103285; chebi:58189), C10H12N5O11P2, charge -3, SMILES NC1=NC2=C(N=CN2[C@@H]2O[C@H](COP(=O)([O-])OP(=O)([O-])[O-])[C@@H](O)[C@H]2O)C(=O)N1
- (Man)3(Ser/Thr)1 (MNXM174100; seedM:cpd21706)
- GDP-alpha-D-mannose (MNXM1104188; chebi:57527), C16H23N5O16P2, charge -2, SMILES NC1=NC2=C(N=CN2[C@@H]2O[C@H](COP(=O)([O-])OP(=O)([O-])O[C@H]3O[C@H](CO)[C@@H](O)[C@H](O)[C@@H]3O)[C@@H](O)[C@H]2O)C(=O)N1
- (Man)2(Ser/Thr)1 (MNXM174099; seedM:cpd21703)

The same reaction in each source database:
- ModelSEED rxn39942: GDP-mannose + (Man)2(Ser/Thr)1 = GDP + (Man)3(Ser/Thr)1
